A KEGG ortholog group

This ortholog is Chaseviridae DNA polymerase.
KEGG ortholog K26632
Symbol: pol
